Organism: Homo sapiens

Steps:

(1) Dephosphorylation
Equation: cytokine receptor_p {phosphorylated} + cytokine receptor_p {phosphorylated} → cytokine receptor + cytokine receptor
Compartment: plasma membrane (integral to plasma membrane)
Catalyst: SHP-1 [plasma membrane (extrinsic to internal side of plasma membrane)]
Where:
  cytokine receptor_p: family of Homo sapiens IFNAR2, IFNAR1, IL10RB, IL1RAP, MPL, IL15RA, CNTFR, CSF2RA, CSF2RB, IL13RA1, IL2RG, IL7R, IFNGR2, CXCR2, CXCR1, IL10RA, IL17RA, IL1R1, IL2RB, IL12RB2, EPOR, IL5RA, IL12RB1, IL6R, IL13RA2, OSMR, GHR, IL3RA, LEPR, LIFR, IL2RA, IL9R, IL18R1, PRLR, IL6ST, IL4R, IL1R2, IFNGR1, CSF3R; Drosophila melanogaster dome
  cytokine receptor: family of Homo sapiens IFNAR2, IFNAR1, IL10RB, IL1RAP, MPL, IL15RA, CNTFR, CSF2RA, CSF2RB, IL13RA1, IL2RG, IL7R, IFNGR2, CXCR2, CXCR1, IL10RA, IL17RA, IL1R1, IL2RB, IL12RB2, EPOR, IL5RA, IL12RB1, IL6R, IL13RA2, OSMR, GHR, IL3RA, LEPR, LIFR, IL2RA, IL9R, IL18R1, PRLR, IL6ST, IL4R, IL1R2, IFNGR1, CSF3R; Drosophila melanogaster dome
  SHP-1: any of PTPN6
Evidence (PubMed): 14607831

Members (40): CNTFR, CSF2RA, CSF2RB, CSF3R, CXCR1, CXCR2, EPOR, GHR, IFNAR1, IFNAR2, IFNGR1, IFNGR2, IL10RA, IL10RB, IL12RB1, IL12RB2, IL13RA1, IL13RA2, IL15RA, IL17RA, IL18R1, IL1R1, IL1R2, IL1RAP, IL2RA, IL2RB, IL2RG, IL3RA, IL4R, IL5RA, IL6R, IL6ST, IL7R, IL9R, LEPR, LIFR, MPL, OSMR, PRLR, PTPN6
Drosophila melanogaster genes: dome

Name of the pathway: Negative regulation of (Phosphorylation of cytokine receptor) in JAK STAT pathway ( JAK-STAT pathway and regulation pathway Diagram )
INOH (Pathway Commons 12) P152

Evidence (PubMed): 14607831